rubber biosynthesis in an organism that the file does not name
Subsystem of OptFlux repository model iCyc792, a genome-scale metabolic model of an organism that the file does not name. It holds 1 reaction and 1 gene.
The model file names no subsystems; reactions are grouped by the subsystem or pathway that their identifiers have in BiGG, VMH, KEGG or MetaCyc, so a group may be only a fragment of its pathway.

- Isopentenyldiphosphate + Farnesyldiphosphate => PPi + trans,trans,cis-Geranylgeranyl diphosphate in the cytosol. Farnesyl diphosphate:Isopentenyl diphosphate farnesyl transferase (EC 2.5.1.31), encoded by PCC7424_0844.